Phosphatidylcholine biosynthesis in Parastagonospora nodorum (strain SN15 / ATCC MYA-4574 / FGSC 10173) (Glume blotch fungus) (Phaeosphaeria nodorum)

Class: Phospholipid metabolism

Member: Phosphatidylethanolamine N-methyltransferase, gene CHO2, UniProt Q0U2R3, EC 2.1.1.17
  a 1,2-diacyl-sn-glycero-3-phosphoethanolamine + S-adenosyl-L-methionine = a 1,2-diacyl-sn-glycero-3-phospho-N-methylethanolamine + S-adenosyl-L-homocysteine + H(+) [RHEA:11164]
  Location: Endoplasmic reticulum membrane; Multi-pass membrane protein
  Evidence for the pathway: by sequence model
